Selenocysteinyl-tRNA(Sec) biosynthesis in Prochlorococcus marinus (strain MIT 9515)

Class: Aminoacyl-tRNA biosynthesis

Sub-pathway: L-seryl-tRNA(Sec) from L-serine and tRNA(Sec)
Step 1 of 1: Serine--tRNA ligase, gene serS (P9515_13601), UniProt A2BXQ6, EC 6.1.1.11
  tRNA(Ser) + L-serine + ATP = L-seryl-tRNA(Ser) + AMP + diphosphate + H(+) [RHEA:12292]
  tRNA(Sec) + L-serine + ATP = L-seryl-tRNA(Sec) + AMP + diphosphate + H(+) [RHEA:42580]
  Location: Cytoplasm
  Evidence for the pathway: by sequence model
